MNXR201585: reaction in the MetaNetX namespace

Reaction: goralatide (MNXM1102124) + H2O (WATER) = N-acetyl-L-seryl-L-aspartate (MNXM1364493) + L-lysyl-L-proline (MNXM1371380)
Mass and charge balanced.
Compounds:
- goralatide (MNXM1102124; chebi:190701), C20H32N5O9, charge -1, SMILES CC(=O)N[C@@H](CO)C(=O)N[C@@H](CC(=O)[O-])C(=O)N[C@@H](CCCC[NH3+])C(=O)N1CCC[C@H]1C(=O)[O-]
- H2O (WATER; mnx:WATER), H2O, charge 0, SMILES [H]O[H]
- N-acetyl-L-seryl-L-aspartate (MNXM1364493; chebi:190702), C9H12N2O7, charge -2, SMILES CC(=O)N[C@@H](CO)C(=O)N[C@@H](CC(=O)[O-])C(=O)[O-]
- L-lysyl-L-proline (MNXM1371380; chebi:190703), C11H22N3O3, charge 1, SMILES [NH3+]CCCC[C@H]([NH3+])C(=O)N1CCC[C@H]1C(=O)[O-]

The same reaction in each source database:
- Rhea 71455: goralatide + H2O = N-acetyl-L-seryl-L-aspartate + L-lysyl-L-proline
